Organism: Pyrobaculum islandicum (strain DSM 4184 / JCM 9189 / GEO3)

Sub-pathway: L-lysine from L-alpha-aminoadipate (Thermus route)
Step 2 of 5: Putative [LysW]-aminoadipate/[LysW]-glutamate kinase, gene lysZ (Pisl_0277), UniProt A1RR74, EC 2.7.2.17, 2.7.2.19
  [amino-group carrier protein]-C-terminal-N-(1,4-dicarboxybutan-1-yl)-L-glutamine + ATP = [amino-group carrier protein]-C-terminal-N-(1-carboxy-5-phosphooxy-5-oxopentan-1-yl)-L-glutamine + ADP [RHEA:41944]
  [amino-group carrier protein]-C-terminal-gamma-(L-glutamyl)-L-glutamate + ATP = [amino-group carrier protein]-C-terminal-gamma-(5-phospho-L-glutamyl)-L-glutamate + ADP [RHEA:52632]
  Location: Cytoplasm
  Function: Involved in both the arginine and lysine biosynthetic pathways. Phosphorylates the LysW-bound precursors glutamate (for arginine biosynthesis), respectively alpha-aminoadipate (for lysine biosynthesis).
  Evidence for the pathway: by sequence model
Step 3 of 5: Putative [LysW]-L-2-aminoadipate/[LysW]-L-glutamate phosphate reductase, gene lysY (Pisl_0276), UniProt A1RR73, EC 1.2.1.103, 1.2.1.106
  [amino-group carrier protein]-C-terminal-N-(1-carboxy-5-oxopentan-1-yl)-L-glutamine + phosphate + NADP(+) = [amino-group carrier protein]-C-terminal-N-(1-carboxy-5-phosphooxy-5-oxopentan-1-yl)-L-glutamine + NADPH + H(+) [RHEA:41948]
  [amino-group carrier protein]-C-terminal-gamma-(L-glutamyl-5-semialdehyde)-L-glutamate + phosphate + NADP(+) = [amino-group carrier protein]-C-terminal-gamma-(5-phospho-L-glutamyl)-L-glutamate + NADPH + H(+) [RHEA:52668]
  Location: Cytoplasm
  Evidence for the pathway: by sequence model

Pathway: L-lysine biosynthesis via AAA pathway (amino-acid biosynthesis) in Pyrobaculum islandicum (strain DSM 4184 / JCM 9189 / GEO3).
